Genomic And Tumor Microenvironment Differences Between Cell Cycle Progression Pathway Altered/Non-Altered Patients With Lung Adenocarcinoma
Genomic And Tumor Microenvironment Differences Between Cell Cycle Progression Pathway Altered/Non-Altered Patients With Lung Adenocarcinoma. Guangyao Shan, et al. Front Oncol. 2022;12:843528. PMC8919059, F6

Competing endogenous RNA (ceRNA) network of cell-cycle-relatedDEGs - differentially expressed miRNAs - differentially expressed lncRNAs.

Automatic matches of the figure's words to Homo sapiens gene names (unchecked): TDRD12, CTCFL, CDKN2A, TUBA3E, EREG, MIR3689E, MIR5694, INHA, MAPK4, IL1A, LEP, IGF2, TRIM71, PHOX2B, HLA-G, FAM9C, ALOX15B
